Drug: Tromantadine (INN)
KEGG drug D07199

[Properties]
  Formula: C16H28N2O2
  Exact mass: 280.2151
  Mol weight: 280.41

[Efficacy]
  Antiviral

[Classification]
  Anatomical Therapeutic Chemical (ATC) classification > D DERMATOLOGICALS > D06 ANTIBIOTICS AND CHEMOTHERAPEUTICS FOR DERMATOLOGICAL USE > D06B CHEMOTHERAPEUTICS FOR TOPICAL USE > D06BB Antivirals > D06BB02 Tromantadine
  Anatomical Therapeutic Chemical (ATC) classification > J ANTIINFECTIVES FOR SYSTEMIC USE > J05 ANTIVIRALS FOR SYSTEMIC USE > J05A DIRECT ACTING ANTIVIRALS > J05AC Cyclic amines > J05AC03 Tromantadine

[Comment]
  Adamantane derivative
  ATC code: D06BB02 J05AC03
  Chemical structure group: DG00405

[Cross-references]
  CAS: 53783-83-8
  PubChem: 51091537
  LigandBox: D07199
  NIKKAJI: J10.866I
